A KEGG ortholog group

[Reactions catalysed]
* L-Proline + FAD <=> (S)-1-Pyrroline-5-carboxylate + FADH2 (R10507)

[Pathways]
* Carbapenem biosynthesis (map00332)
* Metabolic pathways (map01100)
* Biosynthesis of secondary metabolites (map01110)
* Quorum sensing (map02024)

This ortholog is carbapenem biosynthesis protein CpmE.
KEGG ortholog K18319
Symbol: cpmE, carE

[Cross-references]
* COG: COG0633
